Reaction: 2 Peptides-holder = an insulin-like growth factor-binding protein 5 + H2O
Not balanced or not checked.
Compounds:
- Peptides-holder (MNXM1091371; seedM:cpd36163), C2H3NO2*2, charge 0, SMILES [*][NH2+][C@@H]([*])C(=O)[O-]
- an insulin-like growth factor-binding protein 5 (MNXM18624; metacycM:IGFBP5)
- H2O (WATER; mnx:WATER), H2O, charge 0, SMILES [H]O[H]

The same reaction in each source database:
- ModelSEED: H2O + IGFBP5 = 2 Peptides-holder

Names: pappalysin-1
EC numbers: 3.4.24.79 (pappalysin-1)
Source identifiers: ModelSEED rxn46848
MetaNetX MNXR187111
